TEL-AML1 fusion
KEGG variant 861v4, Homo sapiens
Type: 
Gene: RUNX1  runt-related transcription factor 1 isoform AML1b

Variations
- translocation t(12;21)(p12;q22); COSF: 2246 2258 2248
- translocation t(12;21)(p13;q22); COSF: 2246 2258 2248

Networks
- Transcription (cancer) (nt06240)

Diseases
- B-cell acute lymphoblastic leukemia (H00001)

References
- Sawinska M and Ladon D. Mechanism, detection and clinical significance of the reciprocal translocation t(12;21)(p12;q22) in the children suffering from acute lymphoblastic leukaemia. Leuk Res 28:35-42 (2004) PMID:14630078
- Morrow M et al. TEL-AML1 preleukemic activity requires the DNA binding domain of AML1 and the dimerization and corepressor binding domains of TEL. Oncogene 26:4404-14 (2007) PMID:17237815
